Ethanol
Canis lupus familiaris, Comparative Toxicogenomics Database, MeSH D000431

Effects on cell and tissue processes:
- 16,16-Dimethylprostaglandin E2 inhibits the reaction [Ethanol results in increased histamine secretion mediated by immunoglobulin], in Stomach (PMID 93761)
- Ethanol results in increased histamine secretion mediated by immunoglobulin, in Stomach (PMID 93761)
- Carisoprodol inhibits the reaction [Ethanol results in increased positive regulation of urine volume], in Kidney (PMID 126784)
- Ethanol results in increased positive regulation of urine volume, in Kidney (PMID 126784)
- Cocaine promotes the reaction [Ethanol results in increased regulation of blood pressure], in Cardiovascular System (PMID 12186111)
- [Ethanol co-treated with Nicotine] results in increased regulation of blood pressure, in Arteries (PMID 9641479)
- Ethanol inhibits the reaction [Cocaine results in increased regulation of blood pressure], in Cardiovascular System (PMID 12186111)
- Ethanol results in increased regulation of blood pressure, in Cardiovascular System (PMID 12186111)
- Ethanol results in increased regulation of blood pressure, in Pulmonary Artery (PMID 9641479)
- Nicotine promotes the reaction [Ethanol results in increased regulation of blood pressure], in Pulmonary Artery (PMID 9641479)
- Cocaine promotes the reaction [Ethanol results in increased regulation of heart rate], in Cardiovascular System (PMID 12186111)
- [Ethanol co-treated with Nicotine] results in increased regulation of heart rate, in Heart (PMID 9641479)
- Ethanol inhibits the reaction [Cocaine results in increased regulation of heart rate], in Cardiovascular System (PMID 12186111)
- Ethanol results in increased regulation of heart rate, in Cardiovascular System (PMID 12186111)
- Ethanol results in increased vasoconstriction, in Lung, Blood Vessels (PMID 9641479)
